Pathway figure: Senescent cells in ageing
Paper: The role of senescent cells in ageing. Jan M. van Deursen. Nature. ;509(7501):439-446. PMC4214092, Figure 1
Automatic matches of the figure's words to Homo sapiens gene names (unchecked): ATR, ATM, PDP2, PDK1, CDK2, CDK6, CDK4

Caption: A variety of cell-intrinsic and -extrinsic stresses can activate the cellular senescence program. These stressors engage various cellular signalling cascades but ultimately activate p53, p16Ink4a, or both. Stress types that activate p53 through DDR signalling are indicated with grey text and arrows (ROS elicit the DDR by perturbing gene transcription and DNA replication, as well as by shortening telomeres). Activated p53 induces p21, which induces a temporal cell-cycle arrest by inhibiting cyclin E–Cdk2. p16Ink4a also inhibits cell-cycle progression but does so by targeting cyclin D–Cdk4 and cyclin D–Cdk6 complexes. Both p21 and p16Ink4a act by preventing the inactivation of Rb, thus resulting in continued repression of E2F target genes required for S-phase onset. Upon severe stress (red arrows), temporally arrested cells transition into a senescent growth arrest through a mechanism that is currently incompletely understood. Cells exposed to mild damage that can be successfully repaired may resume normal cell-cycle progression. On the other hand, cells exposed to moderate stress that is chronic in nature or that leaves permanent damage may resume proliferation through reliance on stress support pathways (green arrows). This phenomenon (termed assisted cycling) is enabled by p53-mediated activation of p21. Thus, the p53–p21 pathway can either antagonize or synergize with p16Ink4a in senescence depending on the type and level of stress. BRAF(V600E) is unusual in that it establishes senescence through a metabolic effector pathway. BRAF(V600E) activates PDH by inducing PDP2 and inhibiting PDK1 expression, promoting a shift from glycolysis to oxidative phosphorylation that creates senescence-inducing redox stress. Cells undergoing senescence induce an inflammatory transcriptome regardless of the senescence inducing stress (coloured dots represent various SASP factors). Red and green connectors indicate ‘senescence-promoting’ and ‘senescence-preventing’ activities, respectively, and their thickness represents their relative importance. The dashed green connector denotes a ‘senescence-reversing’ mechanism.
